# Atropine sulfate and diphenoxylate hydrochloride
KEGG drug D00301
Also called: Diphenoxylate and atropine; Lomotil (TN)

[Properties]
* Formula: C30H32N2O2. HCl. H2SO4. C17H23NO3
* Exact mass: 875.3582
* Mol weight: 876.49
* Component: Diphenoxylate hydrochloride, (Atropine sulphate anhydrous | Atropine sulfate)

[Efficacy]
* Antidiarrheal (adjunct)

[Products]
* DIPHENOXYLATE HYDROCHLORIDE AND ATROPINE SULFATE (A-S Medication Solutions), DIPHENOXYLATE HYDROCHLORIDE AND ATROPINE SULFATE (A-S Medication Solutions), DIPHENOXYLATE HYDROCHLORIDE AND ATROPINE SULFATE (ANI Pharmaceuticals), DIPHENOXYLATE HYDROCHLORIDE AND ATROPINE SULFATE (American Health Packaging), DIPHENOXYLATE HYDROCHLORIDE AND ATROPINE SULFATE (Aphena Pharma Solutions - Tennessee), DIPHENOXYLATE HYDROCHLORIDE AND ATROPINE SULFATE (Aphena Pharma Solutions - Tennessee), DIPHENOXYLATE HYDROCHLORIDE AND ATROPINE SULFATE (Aphena Pharma Solutions - Tennessee), DIPHENOXYLATE HYDROCHLORIDE AND ATROPINE SULFATE (Aphena Pharma Solutions - Tennessee), DIPHENOXYLATE HYDROCHLORIDE AND ATROPINE SULFATE (Bayshore Pharmaceuticals), DIPHENOXYLATE HYDROCHLORIDE AND ATROPINE SULFATE (Bryant Ranch Prepack), DIPHENOXYLATE HYDROCHLORIDE AND ATROPINE SULFATE (Bryant Ranch Prepack), DIPHENOXYLATE HYDROCHLORIDE AND ATROPINE SULFATE (Bryant Ranch Prepack), DIPHENOXYLATE HYDROCHLORIDE AND ATROPINE SULFATE (Bryant Ranch Prepack), DIPHENOXYLATE HYDROCHLORIDE AND ATROPINE SULFATE (Chartwell RX), DIPHENOXYLATE HYDROCHLORIDE AND ATROPINE SULFATE (Direct Rx), DIPHENOXYLATE HYDROCHLORIDE AND ATROPINE SULFATE (Hikma Pharmaceuticals USA), DIPHENOXYLATE HYDROCHLORIDE AND ATROPINE SULFATE (Leading Pharma), DIPHENOXYLATE HYDROCHLORIDE AND ATROPINE SULFATE (Mylan Pharmaceuticals), DIPHENOXYLATE HYDROCHLORIDE AND ATROPINE SULFATE (NuCare Pharmaceuticals), DIPHENOXYLATE HYDROCHLORIDE AND ATROPINE SULFATE (PD-Rx Pharmaceuticals), DIPHENOXYLATE HYDROCHLORIDE AND ATROPINE SULFATE (Preferred Pharmaceuticals), DIPHENOXYLATE HYDROCHLORIDE AND ATROPINE SULFATE (Proficient Rx LP), DIPHENOXYLATE HYDROCHLORIDE AND ATROPINE SULFATE (Proficient Rx LP), DIPHENOXYLATE HYDROCHLORIDE AND ATROPINE SULFATE (REMEDYREPACK), DIPHENOXYLATE HYDROCHLORIDE AND ATROPINE SULFATE (Redpharm Drug), DIPHENOXYLATE HYDROCHLORIDE AND ATROPINE SULFATE (SpecGx LLC), DIPHENOXYLATE HYDROCHLORIDE AND ATROPINE SULFATE (Winder Laboratories LLC)

[Classification]
* USP drug classification > Gastrointestinal Agents > Anti-diarrheal Agents > Atropine Sulfate/ Diphenoxylate Hydrochloride

[Comment]
* Product: D00301<US>

[Cross-references]
* CAS: 55840-97-6
* PubChem: 7847367
* LigandBox: D00301
